creb1a (ZFIN:ZDB-GENE-040426-750)
GO-CAM causal activity model. Organism: Danio rerio.

Annotated activities:
- creb1a acts causally upstream of or within midbrain-hindbrain boundary development [mutant phenotype: PMID 17531969]
- creb1a acts causally upstream of or within somitogenesis [mutant phenotype: PMID 17531969]
- creb1a acts causally upstream of or within convergent extension involved in axis elongation [mutant phenotype: PMID 17531969]